RNA Therapeutic Options to Manage Aberrant Signaling Pathways in Hepatocellular Carcinoma: Dream or Reality?
RNA Therapeutic Options to Manage Aberrant Signaling Pathways in Hepatocellular Carcinoma: Dream or Reality?. Kurt Sartorius, et al. Front Oncol. 2022;12:891812. PMC9115561, F2

Therapeutic targets in HCC pathways: Angiogenesis: CXCR4/MDM2(chemokine receptor/murine double minute 2 protein), CTLA-4 (constitutively expressed in regulatory T cells), HIF-1α (hypoxia-inducible factor 1-alpha, a subunit of a heterodimeric transcription factor hypoxia-inducible factor 1 that is encoded by the HIF1A gene), VEGF (vascular endothelial growth factor, stimulates the formation of blood vessels), Cell proliferation: TERT (telomerase reverse transcriptase, a catalytic subunit of telomerase, EGFR (epidermal growth factor receptor), CDCA1 (Cell division cycle associated 1, an oncoantigen), MYC (transcription factor, proto-oncogene), MCL-1 (induced myeloid leukaemia cell differentiation protein), ARL4C (ADP-ribosylation factor-like 4C). Apoptosis: BIRC5/Survivin (baculoviral inhibitor of apoptosis repeat-containing 5 or survivin), BCL-2 (B-cell lymphoma 2, regulatory protein inducing or inhibiting apoptosis), hBAX (human Bcl-2-associated X protein, apoptosis regulator), HDCA2 (histone deacetylase 2, removed acetyl groups from lysine at the N’ terminal of core histones). Receptors: VEGFR (vascular endothelial growth factor receptor), IGFR (insulin-like growth factor receptor), EGFR (epithelial growth factor receptor), FGFR (fibroblast growth factor receptor), PDGFR (platelet-derived growth factor receptor), C-MET (tyrosine-protein kinase Met or hepatocyte growth factor receptor (HGFR)), WNT (Wingless and Int-1). Pathways: JAK/STAT (Janus kinase (JAK)-signal transducer and activator of transcription (STAT)), P13/AKT/mTOR (phosphatidylinositol-3-kinase (PI3K)/Akt and the mammalian target of rapamycin (mTOR) signalling pathway), RTKs (receptor tyrosine kinases), RAS/RAF/MEK/ERK (extracellular signal-regulated kinases), WNT/B-CATENIN (highly conserved pathway).

Text mining of the figure suggests these Homo sapiens genes: CXCR4, MDM2, CCL2, CCR2, TERT, EGFR, MTOR, MYC, ARL4C, BIRC5, CTNNB1
